Organism: Mycobacterium tuberculosis H37Rv
Source: Abasy Atlas

Targets (6):
- eccD5, ESX-5 type VII secretion system protein EccD: weak evidence
- yrbE1A, membrane protein: weak evidence
- Rv2034, ArsR family HTH-type transcriptional repressor: weak evidence
- pks6, membrane bound polyketide synthase: weak evidence
- Rv1503c, pseudo: weak evidence
- Rv2307B, glycine-rich protein: weak evidence

Regulon: Rv0158 regulon
Regulator gene: transcriptional regulator
